Organism: Mycobacterium marinum (strain ATCC BAA-535 / M)

Member: Mycobacterial beta-ketoacyl-[acyl-carrier-protein] synthase III, gene fabH (MMAR_0879), UniProt B2HRM4, EC 2.3.1.301
  dodecanoyl-CoA + malonyl-[ACP] + H(+) => 3-oxotetradecanoyl-[ACP] + CO2 + CoA [RHEA:43640]
  Location: Cytoplasm
  Function: Catalyzes the condensation reaction of fatty acid synthesis by the addition to an acyl acceptor of two carbons from malonyl-ACP. Catalyzes the first condensation reaction which initiates fatty acid synthesis and may therefore play a role in governing the total rate of fatty acid production. Possesses both acetoacetyl-ACP synthase and acetyl transacylase activities. Its substrate specificity determines the biosynthesis of branched-chain and/or straight-chain of fatty acids.
  Evidence for the pathway: by sequence model
Member: Long-chain-fatty-acid--CoA ligase FadD15, gene fadD15 (MMAR_3231), UniProt B2HGV4, EC 6.2.1.3
  a long-chain fatty acid + ATP + CoA => a long-chain fatty acyl-CoA + AMP + diphosphate [RHEA:15421]
  Evidence for the pathway: by similarity
Member: Medium/long-chain-fatty-acid--CoA ligase FadD17, gene fadD17 (MMAR_4994), UniProt B2HHZ8, EC 6.2.1.2, 6.2.1.3
  a medium-chain fatty acid + ATP + CoA => a medium-chain fatty acyl-CoA + AMP + diphosphate [RHEA:48340]
  a long-chain fatty acid + ATP + CoA => a long-chain fatty acyl-CoA + AMP + diphosphate [RHEA:15421]
  Function: Catalyzes the activation of medium/long-chain fatty acids as acyl-coenzyme A (acyl-CoA), which are then transferred to the multifunctional polyketide synthase (PKS) type III for further chain extension.
  Evidence for the pathway: by similarity
Member: Medium/long-chain-fatty-acid--CoA/3-oxocholest-4-en-26-oate--CoA ligase, gene fadD19 (MMAR_5001), UniProt B2HI05, EC 6.2.1.2, 6.2.1.3, 6.2.1.42
  a medium-chain fatty acid + ATP + CoA = a medium-chain fatty acyl-CoA + AMP + diphosphate [RHEA:48340]
  a long-chain fatty acid + ATP + CoA = a long-chain fatty acyl-CoA + AMP + diphosphate [RHEA:15421]
  (25S)-3-oxocholest-4-en-26-oate + ATP + CoA = (25S)-3-oxocholest-4-en-26-oyl-CoA + AMP + diphosphate [RHEA:29291]
  Function: Catalyzes the activation of medium/long-chain fatty acids as acyl-coenzyme A (acyl-CoA), which are then transferred to the multifunctional polyketide synthase (PKS) type III for further chain extension. Also involved in the degradation of cholesterol via the degradation of the side chains of C-24 branched-chain sterols. Catalyzes the ATP-dependent CoA thioesterification of the sterol 3-oxocholest-4-en-26-oate to yield 3-oxocholest-4-en-26-oyl-CoA.
  Evidence for the pathway: by similarity
Member: p-hydroxybenzoic acid--AMP ligase FadD22, gene fadD22 (MMAR_1761), UniProt B2HIL6, EC 6.2.1.50
  holo-[4-hydroxyphenylalkanoate synthase] + 4-hydroxybenzoate + ATP = 4-hydroxyphenyl-[4-hydroxyphenylalkanoate synthase] + AMP + diphosphate [RHEA:54696]
Member: Long-chain-fatty-acid--AMP ligase FadD26, gene fadD26 (MMAR_1777), UniProt B2HIN2, EC 6.2.1.59
  holo-[(phenol)carboxyphthiodiolenone synthase] + a long-chain fatty acid + ATP = a long-chain fatty acyl-[(phenol)carboxyphthiodiolenone synthase] + AMP + diphosphate [RHEA:64660] PMID:25561717
  eicosanoate + holo-[(phenol)carboxyphthiodiolenone synthase] + ATP = icosanoyl-[(phenol)carboxyphthiodiolenone synthase] + AMP + diphosphate [RHEA:59156]
  holo-[(phenol)carboxyphthiodiolenone synthase] + docosanoate + ATP = docosanoyl-[(phenol)carboxyphthiodiolenone synthase] + AMP + diphosphate [RHEA:59160]
  Evidence for the pathway: experimental (PMID:25561717)
Member: Long-chain-fatty-acid--AMP ligase FadD28, gene fadD28 (MMAR_1765), UniProt B2HIM0, EC 6.2.1.49
  holo-[mycocerosate synthase] + a long-chain fatty acid + ATP => a long-chain fatty acyl-[mycocerosate synthase] + AMP + diphosphate [RHEA:10696]
  a long-chain fatty acid + ATP + H(+) => a long-chain fatty acyl-AMP + diphosphate [RHEA:52336]
  holo-[mycocerosate synthase] + a long-chain fatty acyl-AMP => a long-chain fatty acyl-[mycocerosate synthase] + AMP + H(+) [RHEA:52340]
  Evidence for the pathway: experimental (PMID:25561717)
Member: 4-hydroxyphenylalkanoate adenylyltransferase, gene fadD29 (MMAR_1759), UniProt B2HIL4, EC 6.2.1.51
  17-(4-hydroxyphenyl)heptadecanoate + holo-[(phenol)carboxyphthiodiolenone synthase] + ATP = 17-(4-hydroxyphenyl)heptadecanoyl-[(phenol)carboxyphthiodiolenone synthase] + AMP + diphosphate [RHEA:55720] PMID:25561717
  19-(4-hydroxyphenyl)nonadecanoate + holo-[(phenol)carboxyphthiodiolenone synthase] + ATP = 19-(4-hydroxyphenyl)nonadecanoyl-[(phenol)carboxyphthiodiolenone synthase] + AMP + diphosphate [RHEA:55728] PMID:25561717
  Function: Catalyzes the activation of long-chain fatty acids as acyl-adenylates (acyl-AMP), which are then transferred to the multifunctional polyketide synthase PpsA for further chain extension. Involved in the biosynthesis of phenolphthiocerol, which is an important intermediate in the biosynthesis of phenolic glycolipid (PGL), also called mycosid B.
Member: Probable long-chain-fatty-acid--AMP ligase FadD30, gene fadD30 (MMAR_0706), UniProt B2HPY8, EC 6.2.1.-
  Function: Catalyzes the activation of long-chain fatty acids as acyl-adenylates (acyl-AMP), which are then transferred to a multifunctional polyketide synthase (PKS) for further chain extension.
  Evidence for the pathway: by similarity
Member: Phenolphthiocerol synthesis polyketide synthase type I Pks15/1, gene pks15/1 (MMAR_1762), UniProt B2HIL7, EC 2.3.1.41
  a fatty acyl-[ACP] + malonyl-[ACP] + H(+) = a 3-oxoacyl-[ACP] + holo-[ACP] + CO2 [RHEA:22836]
  Cofactors: pantetheine 4'-phosphate

Pathway: fatty acid biosynthesis (lipid metabolism) in Mycobacterium marinum (strain ATCC BAA-535 / M).
